MNXR184824: reaction in the MetaNetX namespace

Reaction: lupeol + Reduced flavin + O2 = Flavin + betulin + H2O
Not balanced or not checked.
Compounds:
- lupeol (MNXM4039; chebi:6570), C30H50O, charge 0, SMILES C=C(C)[C@@H]1CC[C@]2(C)CC[C@]3(C)[C@H](CC[C@@H]4[C@@]5(C)CC[C@H](O)C(C)(C)[C@@H]5CC[C@]43C)[C@@H]12
- Reduced flavin (MNXM728242; seedM:cpd21035), C12H11N4O2*, charge 0, SMILES [*]N1C2=CC(C)=C(C)C=C2NC2C(=O)NC(=O)N=C21
- O2 (MNXM735438; chebi:15379), O2, charge 0, SMILES O=O
- Flavin (MNXM729101; seedM:cpd11630), C12H9N4O2*, charge 0, SMILES [*]N1C2=CC(C)=C(C)C=C2N=C2C(=O)NC(=O)N=C21
- betulin (MNXM736192; chebi:3086), C30H50O2, charge 0, SMILES C=C(C)[C@@H]1CC[C@]2(CO)CC[C@]3(C)[C@H](CC[C@@H]4[C@@]5(C)CC[C@H](O)C(C)(C)[C@@H]5CC[C@]43C)[C@@H]12
- H2O (WATER; mnx:WATER), H2O, charge 0, SMILES [H]O[H]

The same reaction in each source database:
- ModelSEED rxn42857: O2 + Lupeol + Reduced flavin = H2O + H+ + Betulin + Flavin
